24-hydroxycholesterol 7alpha-hydroxylase
Rhea reaction RHEA:46124

Enzyme classification: EC 1.14.14.26, 24-hydroxycholesterol 7alpha-hydroxylase
Equation: (24S)-hydroxycholesterol + reduced [NADPH--hemoprotein reductase] + O2 = (24S)-7alpha-dihydroxycholesterol + oxidized [NADPH--hemoprotein reductase] + H2O + H(+)
Left side:
- (24S)-hydroxycholesterol [(24S)-24-hydroxycholesterol]: CHEBI:34310; formula C27H46O2, charge 0; SMILES CC(C)[C@@H](O)CC[C@@H](C)[C@H]1CC[C@H]2[C@@H]3CC=C4C[C@@H](O)CC[C@]4(C)[C@H]3CC[C@]12C
- reduced [NADPH--hemoprotein reductase]: GENERIC:11964; reactive part FMNH2 (CHEBI:57618)
- O2 [dioxygen]: CHEBI:15379; formula O2, charge 0; SMILES O=O
Right side:
- (24S)-7alpha-dihydroxycholesterol [(24S)-7α,24-dihydroxycholesterol]: CHEBI:37640; formula C27H46O3, charge 0; SMILES CC(C)[C@@H](O)CC[C@@H](C)[C@H]1CC[C@H]2[C@@H]3[C@H](O)C=C4C[C@@H](O)CC[C@]4(C)[C@H]3CC[C@]12C
- oxidized [NADPH--hemoprotein reductase]: GENERIC:11965; reactive part FMN (CHEBI:58210)
- H2O [water]: CHEBI:15377; formula H2O, charge 0; SMILES O
- H(+) [hydron]: CHEBI:15378; formula H, charge 1; SMILES [H+]
Reaction SMILES (left to right): [H][C@@]12C/C=C3/C[C@@H](O)CC[C@]3(C)[C@@]1([H])CC[C@@]1(C)[C@@]2([H])CC[C@]1([H])[C@H](C)CC[C@H](O)C(C)C.CC1=C(C)C=C2C(=C1)NC1=C(NC(=O)NC1=O)N2C[C@H](O)[C@H](O)[C@H](O)COP(=O)([O-])[O-].O=O>>[H][C@]12CC[C@@]3(C)[C@@]([H])(CC[C@]3([H])[C@H](C)CC[C@H](O)C(C)C)[C@]1([H])[C@H](O)/C=C1/C[C@@H](O)CC[C@@]12C.CC1=C(C)C=C2C(=C1)/N=C1/C(=O)[N-]C(=O)N=C1N2C[C@H](O)[C@H](O)[C@H](O)COP(=O)([O-])[O-].[H]O[H].[H+]
Status: approved, chemically balanced.
Gene Ontology function: GO:0033782 24S-hydroxycholesterol 7-alpha-hydroxylase activity
Cross-references: MetaCyc 1.14.13.99-RXN; KEGG R07208

Enzymes curated in Swiss-Prot (9 proteins, 5 organisms):
- Homo sapiens (Human): CYP7B1, Cytochrome P450 7B1 (O75881; physiological direction left-to-right; by similarity); CYP7A1, Cytochrome P450 7A1 (P22680; physiological direction left-to-right; experimental; PMID:11013305); CYP39A1, 24-hydroxycholesterol 7-alpha-hydroxylase (Q9NYL5; physiological direction left-to-right; experimental; PMID:25201972)
- Mus musculus (Mouse): Cyp7b1, Cytochrome P450 7B1 (Q60991; physiological direction left-to-right; experimental; PMID:11067870); Cyp7a1, Cytochrome P450 7A1 (Q64505; physiological direction left-to-right; by similarity); Cyp39a1, 24-hydroxycholesterol 7-alpha-hydroxylase (Q9JKJ9; experimental; PMID:10748047)
- Oryctolagus cuniculus (Rabbit): CYP7A1, Cytochrome P450 7A1 (P51542; physiological direction left-to-right; by similarity)
- Rattus norvegicus (Rat): Cyp7a1, Cytochrome P450 7A1 (P18125; physiological direction left-to-right; by similarity)
- Sus scrofa (Pig): CYP7A1, Cytochrome P450 7A1 (O46491; physiological direction left-to-right; by similarity)

Literature: PMID:10748047, PMID:11067870, PMID:25201972, PMID:11013305
